Reaction: 2 L-alanine = D-alanyl-D-alanine + H2O
Mass and charge balanced.
Compounds:
- L-alanine (MNXM1105732; chebi:57972), C3H7NO2, charge 0, SMILES C[C@H]([NH3+])C(=O)[O-]
- D-alanyl-D-alanine (MNXM1364010; chebi:57822), C6H12N2O3, charge 0, SMILES C[C@@H]([NH3+])C(=O)N[C@H](C)C(=O)[O-]
- H2O (WATER; mnx:WATER), H2O, charge 0, SMILES [H]O[H]

The same reaction in each source database:
- BiGG: 2 L-Alanine = D-Alanyl-D-alanine + H2O H2O
- VMH: Water + D-Alanyl-D-alanine => 2 L-alanine

Names: Hydrolysis of Alanylalanine

Source identifiers: BiGG ALAALACNc, VMH ALAALACNc
MetaNetX MNXR95674
